MAGT1 (Homo sapiens): relations recorded in Comparative Toxicogenomics Database
This database curates links between chemicals and genes. Its gene-to-gene pairs are inferred by rule, often only because both genes are linked to the same chemical, so the cited papers may not show a direct effect.

MAGT1 has its expression controlled by INS [PMID 28628672].
MAGT1 is affected by 3-isobutyl-1-methyl-7H-xanthine [PMID 28628672]; 4,4'-sulfonyldiphenol [PMID 28628672, 31945527]; Bisphenol B [PMID 34186270]; Cuprizon [PMID 34122009]; Vincristine [PMID 23649840]; Zinc deficiency [PMID 22171008]; benzo[a]pyrene [PMID 27901495]; bisphenol A [PMID 28628672]; bisphenol F [PMID 28628672, 34186270]; cadmium atom [PMID 35301059]; clozapine [PMID 34122009]; crocidolite asbestos [PMID 29523930]; cyclosporin A [PMID 20106945]; dexamethasone [PMID 28628672]; dicrotophos [PMID 28302478]; doxorubicin [PMID 29803840]; glycidyl methacrylate [PMID 36641056]; indometacin [PMID 28628672]; ivermectin [PMID 32959892]; sodium arsenite [PMID 28595984, 34032870]; temozolomide [PMID 31758290]; trichostatin A [PMID 28542535]; valproic acid [PMID 17292431, 23179753, 25979313, 27188386]; vorinostat [PMID 22083351].